Candidate Homo sapiens genes, from OCR of the figure and alias matching: CS, C5, AHR

Caption: Hypothesized asthma cascade in hapten immune contact sensitized mice, consist of B-1 cell- to immunoglobulin M- (IgM) to complement-driven airway responses. The postulated cascade of events are shown from immunization to airway antigen challenge in order to elicit airway hyper-reactivity (AHR) just 1 day later. Trinitrophenyl (TNP) hapten skin contact immunization (upper left) activates TNP antigen-specific B-1 cells in pleural and peritoneal cavities to migrate to the lymphoid tissues. There, the B-1 cells probably mature into cells that secrete IgM which enter the systemic circulation (centre). Then, subsequent TNP airway challenge at 1 day results in the formation of local immune complexes of anti-TNP IgM binding with TNP-self conjugates formed in the airway tissues. These antigen–antibody complexes (upper right) activate complement, and component C5 generates C5a. The C5a (lower right) then either directly binds and activates C5a receptors in the airways, or acts indirectly by activating local mast cells or platelets via their C5a receptors to release bronchoconstrictive mediators. Either pathway then induces an immediate airway response (IR) peaking at 15–30 min and subsequent AHR measured at 24–48 hr (lower right).
Paper: Airway hyper-reactivity mediated by B-1 cell immunoglobulin M antibody generating complement C5a at 1 day post-immunization in a murine hapten model of non-atopic asthma. Ivana Kawikova, et al. Immunology. 2004 Oct;113(2):234-245. PMC1782564, F6
Pathway figure: Hypothesized asthma cascade in hapten immune contact sensitized mice, consist of B-1 cell- to immunoglobulin M- (IgM) to complement-driven airway responses
